MNXR108052: reaction in the MetaNetX namespace

Reaction: Reduced acceptor (MNXM1102419) + D-Galacturonolactone (MNXM1105902) = L-galactono-1,4-lactone (MNXM1105119) + Acceptor (MNXM8975)
Not balanced or not checked.
Compounds:
- Reduced acceptor (MNXM1102419; keggC:C00030)
- D-Galacturonolactone (MNXM1105902; keggC:C06430), C6H8O6, charge 0, SMILES O=C[C@H](O)[C@H]1OC(=O)[C@@H](O)[C@@H]1O
- L-galactono-1,4-lactone (MNXM1105119; chebi:17464), C6H10O6, charge 0, SMILES O=C1O[C@H]([C@@H](O)CO)[C@@H](O)[C@@H]1O
- Acceptor (MNXM8975; keggC:C00028)

The same reaction in each source database:
- KEGG R03257: L-Galactono-1,4-lactone + Acceptor <=> D-Galacturonolactone + Reduced acceptor
